Receptor: ACTR2
Organism: Homo sapiens
Protein name: Actin-related protein 2

Ligands in cell-cell communication lists:
- BMP15 (Bone morphogenetic protein 15): listed by LIANA consensus
- BMP2 (Bone morphogenetic protein 2): listed by LIANA consensus
- BMP7 (Bone morphogenetic protein 7): listed by LIANA consensus
- GDF1 (Embryonic growth/differentiation factor 1): listed by LIANA consensus
- GDF11 (Growth/differentiation factor 11): listed by LIANA consensus
- INHBA (Inhibin beta A chain): listed by LIANA consensus